Target: tankyrase
Class: enzyme
Family: Poly ADP-ribosylating PARPs and poly(ADP-ribose) glycohydrolase
Genes: human TNKS; mouse Tnks; rat Tnks

Ligands:
AZ1366 (inhibitor, inhibition; pIC50 8.1; human; PMID 25815142)
AZ6102 (inhibitor, inhibition; pIC50 8.2; human; PMID 25815142)
MC2050 (inhibitor, inhibition; pIC50 6.7; human)
NVP‐TNKS656 (inhibitor, inhibition; pIC50 7.8; human)
RK-287107 (inhibitor, inhibition; pIC50 7.8; human; PMID 30238564)
basroparib (inhibitor, inhibition, selective; pIC50 8.2; human; PMID 35849876)
compound 21 [PMID: 34141085] (inhibitor, inhibition; pIC50 8.4; human; PMID 34141085)
compound 5 [Tomassi et al., 2020] (inhibitor, inhibition; pIC50 8.2; human)